Variant: TUBA3D mutaiton
KEGG variant 113457v1, Homo sapiens
Type: Loss of function
Gene: TUBA3D  tubulin alpha-3D chain

Variations
- mutations; OmimVar: 617878

Networks
- Regulation of kinetochore-microtubule interactions (nt06515)
- Cytoskeleton in neurons (nt06541)

Diseases
- Keratoconus (H00789)

References
- Hao XD et al. De novo mutations of TUBA3D are associated with keratoconus. Sci Rep 7:13570 (2017) PMID:29051577
